Target: CHUK+IKBKB+IKBKG
Organism: Homo sapiens
Identifier: complex of O14920_O15111_Q9Y6K9

Regulation collected from pathway and interaction resources:
1. MAP3K7 (Mitogen-activated protein kinase kinase kinase 7) activates CHUK+IKBKB+IKBKG [KEGG-MEDICUS, SIGNOR; PMID 11460167, 21133840, 21232017]
2. RIPK1 (Receptor-interacting serine/threonine-protein kinase 1) activates CHUK+IKBKB+IKBKG [SIGNOR, SPIKE; PMID 10795740, 12654725]
3. SRC (Proto-oncogene tyrosine-protein kinase Src) activates CHUK+IKBKB+IKBKG [SIGNOR; PMID 12645577, 12707358]
4. AKT1 (RAC-alpha serine/threonine-protein kinase) activates CHUK+IKBKB+IKBKG [KEGG-MEDICUS, SIGNOR; PMID 19609947]
5. AKT2 (RAC-beta serine/threonine-protein kinase) activates CHUK+IKBKB+IKBKG [KEGG-MEDICUS, SIGNOR; PMID 19609947]
6. AKT3 (RAC-gamma serine/threonine-protein kinase) activates CHUK+IKBKB+IKBKG [KEGG-MEDICUS, SIGNOR; PMID 19609947]
7. CHUK+IKBKB+IKBKG complex inhibits CHUK+IKBKB+IKBKG [SIGNOR; PMID 10195894]
8. ERC1 (ELKS/Rab6-interacting/CAST family member 1) activates CHUK+IKBKB+IKBKG [SIGNOR; PMID 15218148]
9. MAP3K14 (Mitogen-activated protein kinase kinase kinase 14) activates CHUK+IKBKB+IKBKG [SIGNOR; PMID 9520446]
10. MTURN (Maturin) inhibits CHUK+IKBKB+IKBKG [SIGNOR; PMID 28704656]
11. PRKAA2 (5'-AMP-activated protein kinase catalytic subunit alpha-2) activates CHUK+IKBKB+IKBKG [SIGNOR; PMID 21673972]
12. RUNX1 (Runt-related transcription factor 1) inhibits CHUK+IKBKB+IKBKG [SIGNOR; PMID 22021368]
13. Signalling regulators without a cited paper, each activates CHUK+IKBKB+IKBKG: MAP3K7+TAB1, MAP3K7+TAB2, MAP3K7+TAB2+TRAF6, MAP3K7+TAB3, MAVS, PRKD1, PRKD2, PRKD3, RIPK2, TRAF2, TRAF5 [KEGG-MEDICUS]

Intercellular roles and location: intracellular